Reverse Transcription of HIV RNA

Organism: Homo sapiens
Source: Reactome R-HSA-162589; GO: RNA-templated DNA biosynthetic process (GO:0006278)

The RNA genome of HIV-1, like that of other retroviruses, is reverse-transcribed (Baltimore 1970; Temin and Mizutani 1970) into double-stranded DNA, which is then integrated into a host cell chromosome and transcribed to yield both viral mRNAs and viral genomic RNAs. HIV-1 reverse transcription takes place in the cytosol of a newly infected host cell and involves multiple steps of RNA synthesis and degradation of the RNA strand of RNA:DNA duplexes mediated by the HIV-1 RT protein, as well as two template switches, to yield a DNA duplex colinear with the viral genomic RNA but with additional Long Terminal Repeat (LTR) sequence motifs at both ends (Telesnitsky and Goff 1997; Jonckheere et al. 2000).
HIV-1 RT has two catalytic activities essential for transcription of a DNA duplex copy of the viral genomic RNA: a reverse transcriptase activity and an RNase H activity. The reverse transcriptase is primer dependent and can transcribe both RNA and DNA templates in a 5'-3' direction. The RNaseH acts on the RNA strand of RNA:DNA duplexes and can catalyze both endo- and exonucleolytic cleavage of such an RNA strand. RT is a heterodimer of 66 and 51 kD polypeptides, both generated by cleavage of the HIV-1 Pol gene product: p66 contains Pol amino acid residues 599-1158; p51 contains residues 599-1038. Both active sites of the HIV-1 RT enzyme are contained in the p66 polypeptide, the polymerase activity in its aminoterminal region, and the RNase in its carboxyterminus. The p51 subunit lacks an RNaseH domain, and while its polymerase domain is intact, its conformation in the p66:p51 heterodimer occludes the active site (Hughes et al. 1996; Jacobo-Molina et al. 1993; Kohlstaedt et al. 1992; Wang et al. 1994).
The process of reverse transcription is outlined in the figure below: viral genomic RNA and primer tRNA are shown in black, "minus" strand DNA is shown in red, and "plus" strand DNA is shown in blue.
Evidence (PubMed): 1377403, 4316301, 7518928, 10723025, 7687065, 8627740, 4316300

Part of: Early Phase of HIV Life Cycle
Sub-pathways:
- Minus-strand DNA synthesis
- Plus-strand DNA synthesis

Members (sub-pathways included) (1): PPIA
HIV-1 M:B_HXB2R genes: gag, gag-pol, rev, vif, vpr, vpu
Human immunodeficiency virus 1 genes: EMBL:AF033819